A lipid-related gene of Rattus norvegicus (LIPID MAPS Proteome Database).

GO function: hydrolase activity (IEA)
Domains: Alpha/Beta hydrolase fold; Alpha/beta hydrolase fold-1

This is Abhd4, abhydrolase domain containing 4 (Rattus norvegicus).